Phenylpropanoid biosynthetic pathway in ramie stems
Molecular Mechanisms Regulating Phenylpropanoid Metabolism in Exogenously-Sprayed Ethylene Forage Ramie Based on Transcriptomic and Metabolomic Analyses. Hongdong Jie, et al. Plants (Basel). 2023 Nov;12(22). PMC10675582, F10

Schematic representation of the phenylpropanoid biosynthetic pathway in ramie stems. In this case, the different metabolites are shown as a heat map in dashed boxes. Differentially expressed genes are indicated alongside their corresponding enzymes (presented as heat maps). The scale of the genes corresponds to the relative transcript level range of the enzymes

Automatic matches of the figure's words to Homo sapiens gene names (unchecked): PAM, LRIT1, SHCBP1, FGF4, SULT2A1, SLC25A36, PRDX6, PRDX5
